Pathway figure: Canonical pathways downstream of KRAS mutations
Paper: Impact of KRAS mutation on the tumor microenvironment in colorectal cancer. Yiru Zhou, et al. Int J Biol Sci. 2024;20(5). PMC10929194, F1
Candidate Homo sapiens genes, from OCR of the figure and alias matching: KRAS, RALA, RALB, OTUB2, MTOR, TBP, JUN

Caption: Canonical pathways downstream of KRAS mutations. KRAS mutation leads to permanent activation of the KRAS protein, activating several downstream pathways both directly (represented by components in green) and indirectly (represented by components in yellow) regulated by KRAS. Five pathways are directly under the control of KRAS: 1) the RAF-MEK-ERK pathway, 2) the RalGDS pathway, 3) the TGF pathway, 4) the PI3K-AKT-mTOR pathway, and 5) the JNK pathway. The JNK pathway is named after the final kinases (ERK, JNK, and p38) of the RAF-MEK-ERK pathway. The KRAS:1 indirectly regulates five pathways: 1) the p38-MAPK pathway, 2) the NF-kB pathway, 3) the Hippo-YAP pathway, 4) the Notch pathway, and 5) the Hedgehog pathway. (→direct regulated; --> indirectly regulated)
